Reaction: N-acetylneuraminate + 3'-(4-Methylumbelliferyl beta-D-galactoside) = 4-Methylumbelliferyl alpha-D-sialosyl-(2->3)-beta-D-galactopyranoside + H2O
Not balanced or not checked.
Compounds:
- N-acetylneuraminate (MNXM1106046; chebi:35418), C11H18NO9, charge -1, SMILES CC(=O)N[C@H]1[C@H]([C@H](O)[C@H](O)CO)OC(O)(C(=O)[O-])C[C@@H]1O
- 3'-(4-Methylumbelliferyl beta-D-galactoside) (MNXM166039; sabiorkM:28394)
- 4-Methylumbelliferyl alpha-D-sialosyl-(2->3)-beta-D-galactopyranoside (MNXM166420; sabiorkM:28395)
- H2O (WATER; mnx:WATER), H2O, charge 0, SMILES [H]O[H]

The same reaction in each source database:
- SABIO-RK: H2O + 4-Methylumbelliferyl alpha-D-sialosyl-(2->3)-beta-D-galactopyranoside = N-Acetylneuraminate + 3'-(4-Methylumbelliferyl beta-D-galactoside)

Names: exo-alpha-sialidase
EC numbers: 3.2.1.18 (exo-alpha-sialidase)
Source identifiers: SABIO-RK 13119
MetaNetX MNXR131766
